RBM17 (Homo sapiens): relations recorded in PhosphoSitePlus

RBM17 has its phosphorylation controlled by CLK1 [PMID 17287340, 18707149, 19651622, 20068231, 20230923, 20363803 and 26 more]; MAPK1 [PMID 17081983, 18707149, 19413330, 19651622, 20068231, 20230923 and 29 more]; MAPK14 [PMID 17081983, 18707149, 19413330, 19651622, 20068231, 20230923 and 29 more]; MAPK8 [PMID 17081983, 18707149, 19413330, 19651622, 20068231, 20230923 and 29 more].